A working model depicting the mechanism by which OSM confers neuroprotection against ischemic stroke
Oncostatin M Confers Neuroprotection against Ischemic Stroke. Sen Guo, et al. J Neurosci. 2015 Aug 26;35(34):12047-12062. PMC6705457, F10

A working model depicting the mechanism by which OSM confers neuroprotection against ischemic stroke. Under normal conditions, OSM binds to OSMRβ at the cell surface, which sustains JAK2/STAT3 signaling pathway activation and, subsequently, neuronal survival. In response to I/R injury, however, the OSMRβ expression levels in neurons are reduced, leading to suppression of the JAK2/STAT3 prosurvival signaling pathway.

Text mining of the figure suggests these Homo sapiens genes: OSMR, JAK2, STAT3
